Transcription factor: WWTR1 (WW domain containing transcription regulator 1)
Species: Homo sapiens
Database: TRRUST v2
Content: regulatory links found by sentence-based text mining and checked by hand

Activated targets (4):
- LTBR (lymphotoxin beta receptor): PMID 22470139
- BAX (BCL2 associated X, apoptosis regulator): PMID 22470139
- SMAD3 (SMAD family member 3): PMID 22470139
- BAK1 (BCL2 antagonist/killer 1): PMID 22470139

Repressed targets (1):
- ASNS (asparagine synthetase (glutamine-hydrolyzing)): PMID 22470139

Targets, direction not stated (1):
- IGFBP1 (insulin like growth factor binding protein 1): PMID 20164440
